# Invasion front of colorectal carcinomas
Organism: Homo sapiens
Source: UniProt tissue, tissue

Members (2):
1. SMARCA4, ZEB1